Relations of Homo sapiens RNASEK in Comparative Toxicogenomics Database, through Pathway Commons

RNASEK is affected by Delta(9)-tetrahydrocannabinol [PMID 32103029]; N(alpha)-methyl-L-tryptophan [PMID 31054353]; aristolochic acid A [PMID 33212167]; bisphenol A [PMID 25047013]; doxorubicin [PMID 29803840]; methylmercury chloride [PMID 34089799]; ozone [PMID 35430440]; valproic acid [PMID 23179753, 25979313, 27188386, 29154799].